Relations of Homo sapiens MIR212 in Comparative Toxicogenomics Database, through Pathway Commons
Gene-to-gene relations here were derived automatically, often by joining two papers through a shared chemical. They need not mean that one gene acts on the other.

MIR212 changes the state of IL1B [PMID 29611404]; PTK2 [PMID 29611404]; TNF [PMID 29611404].
MIR212 controls expression of JAG1 [PMID 29611404]; NOTCH1 [PMID 29611404].
MIR212 has its expression controlled by MECP2 [PMID 20711185].
MIR212 is affected by Arsenic Trioxide [PMID 22072212]; N-methyl-4-phenylpyridinium [PMID 29611404]; Resveratrol [PMID 23557933]; benzo[a]pyrene [PMID 27901495]; cocaine; doxorubicin [PMID 26842497]; quercetin [PMID 25896587]; rifampicin [PMID 24552687]; toluene [PMID 28245982].